ArgR regulon
Chlamydophila caviae GPIC, RegPrecise 3

Biological process: Arginine biosynthesis
Effector: Arginine
Regulator family: ArgR
Regulator locus tag: CCA00543
Regulog: ArgR - Chlamydiales
Regulator type: Transcription factor
Regulation mode: repressor
Size: 2 genes in 1 operons
Method: comparative genomics reconstruction; positions are relative to the first gene's start codon

Regulated operons:
- glnP-glnQ. Sites: ACTGCATGATTATGCTTT at -46 (score 5.3); AGTAAATAAATATGCATG at -25 (score 5). Genes: glnP (CCA00544): amino acid ABC transporter, permease protein; glnQ (CCA00545): amino acid ABC transporter, ATP-binding protein.
